EC 2.1.3.2: aspartate carbamoyltransferase (BRENDA) (part 1 of 6)
Reaction: Carbamoyl phosphate + L-aspartate = phosphate + N-Carbamoyl-L-aspartate
Class: Transferases > Transferring one-carbon groups > Carboxy- and carbamoyltransferases
Synonyms: (S)-2-methyl-3-oxopropanoyl-CoA:pyruvate carboxyltransferase, ACT, aspartate carbamoyltransferase, aspartate carbamyltransferase, aspartate trans carbamoylase, aspartate transcarbamoylase, aspartate transcarbamylase, aspartic acid transcarbamoylase, aspartic carbamyltransferase, aspartic transcarbamylase, ATC, ATC domain of CAD, ATCase, CAD, carbamoylaspartotranskinase, carbamoyltransferase, aspartate, carbamylaspartotranskinase, L-aspartate transcarbamoylase, L-aspartate transcarbamylase, MJ1581, PYRB
BRENDA pathways: pyrimidine metabolism
KEGG pathways: Alanine, aspartate and glutamate metabolism; Pyrimidine metabolism
MetaCyc pathways: UMP biosynthesis I; UMP biosynthesis II; UMP biosynthesis III

Protein in Escherichia coli: studied in [Sheperdson 1960, Jacobson 1973, Allewell 1989, Kantrowitz 1990, England 1992, Mort 1975, Zhang 1991, Laing 1990, Nowlan 1985, Swyryd 1974, Enns 1987, Jacobson 1975, Xi 1994, Lee 1995, Baker 1995, Yuan 1996, Liu 1998, Jin 1999, Hack 2000, Fetler 2002, West 2002, Huang 2004, Neelon 2005, Herve 2004, Alam 2004]; studied in [Stieglitz 2004, Tsuruta 2005, Stieglitz 2005, Zanotti 2006, Stec 2007, Rabinowitz 2008, Eldo 2007, Wang 2007, Fetler 2007, Stieglitz 2008, Cardia 2008, Coudray 2009a, Coudray 2009b, Velyvis 2009a, West 2008, Velyvis 2009b, Wang 2008, Lipscomb 2012, Kantrowitz 2012, Mendes 2010, Balbaa 2016]; pyrB (P0A786) [Endrizzi 2000, Peterson 2012, Cockrell 2012, Guo 2012, Lei 2020a, Lei 2020b, Endrizzi 2017]; overexpression of enzyme [Wang 2005]; pyrB (P0A786) (gene pyrB) [Cockrell 2013]
Reaction and mechanism in Escherichia coli: carbamoyl phosphate + L-aspartate = phosphate + N-carbamoyl-L-aspartate (reaction mechanism) [Jacobson 1973, Allewell 1989]; carbamoyl phosphate + L-aspartate = phosphate + N-carbamoyl-L-aspartate (enzyme exhibits homotropic cooperativity for aspartate, is heterotropically activated by ATP and is heterotropically inhibited by CTP and UTP) [Allewell 1989, Baker 1995]; carbamoyl phosphate + L-aspartate = phosphate + N-carbamoyl-L-aspartate (reaction proceeds via a nucleophilic attack by the free amino group of L-aspartate on the carbon of carbamoylphosphate) [Laing 1990]; carbamoyl phosphate + L-aspartate = phosphate + N-carbamoyl-L-aspartate (significant role of protein-solvent interactions in regulatory conformational changes) [Herve 2004]; carbamoyl phosphate + L-aspartate = phosphate + N-carbamoyl-L-aspartate (allosteric enzyme, in absence of effectors, two-state, concerted transition model) [Tsuruta 2005]; carbamoyl phosphate + L-aspartate = phosphate + N-carbamoyl-L-aspartate (ordered substrate binding with induced fit) [Wang 2005]; carbamoyl phosphate + L-aspartate = phosphate + N-carbamoyl-L-aspartate (catalytic and regulatory mechanisms, overview. The enzyme undergoes as it shifts between its low-activity, low-affinity form, T state, to its high-activity, high-affinity form, R state, and allosteric effectors modulate the activity. The ATCase-catalyzed reaction is regulated by nucleotide binding some 60 A from the active site, inducing structural alterations that modulate catalytic activity. The catalytic mechanism is ordered, carbamoyl phosphate binds before aspartate, and carbamoyl aspartate leaves before phosphate. Cooperativity is induced by aspartate binding) [Lipscomb 2012]; carbamoyl phosphate + L-aspartate = phosphate + N-carbamoyl-L-aspartate (ATCase follows an ordered Bi Bi reaction mechanism in which carbamoyl phosphate must bind before L-aspartate and the product N-carbamoyl-L-aspartate leaves the active site before inorganic phosphate) [Kantrowitz 2012]
Natural substrates and products in Escherichia coli: carbamoylphosphate + L-aspartate -> phosphate + N-carbamoyl-L-aspartate (catalyzes the formation of carbamoyl-L-aspartate, the first compound unique to the biosynthetic pathway for pyrimidine nucleotides) [Sheperdson 1960, Jacobson 1973]; carbamoylphosphate + L-aspartate -> phosphate + N-carbamoyl-L-aspartate [Allewell 1989, Kantrowitz 1990, England 1992, Mort 1975, Zhang 1991, Laing 1990, Nowlan 1985, Swyryd 1974, Enns 1987, Jacobson 1975, Xi 1994, Lee 1995, Baker 1995, Yuan 1996, Liu 1998, Jin 1999, Hack 2000, Endrizzi 2000, Fetler 2002, West 2002]; carbamoyl phosphate + L-aspartate -> phosphate + N-carbamoyl-L-aspartate (the enzyme catalyzes the first committed step in pyrimidine biosynthesis) [Zanotti 2006]; carbamoyl phosphate + L-aspartate -> phosphate + N-carbamoyl-L-aspartate [Cardia 2008, Cockrell 2013, Lei 2020a, Lei 2020b, Balbaa 2016, Endrizzi 2017]; L-aspartate + carbamoyl phosphate -> phosphate + N-carbamoyl-L-aspartate [Lipscomb 2012, Cockrell 2012, Mendes 2010, Guo 2012]; L-aspartate + carbamoyl phosphate -> phosphate + N-carbamoyl-L-aspartate (product: i.e. ureidosuccinic acid) [Kantrowitz 2012]
Substrates and products in Escherichia coli: carbamoyl phosphate + L-aspartate -> phosphate + N-carbamoyl-L-aspartate [Sheperdson 1960, Jacobson 1973, Allewell 1989, Kantrowitz 1990, England 1992, Mort 1975, Zhang 1991, Laing 1990, Nowlan 1985, Swyryd 1974, Enns 1987, Jacobson 1975, Xi 1994, Lee 1995, Baker 1995, Yuan 1996, Liu 1998, Jin 1999, Hack 2000, Endrizzi 2000, Fetler 2002, West 2002, Neelon 2005, Alam 2004, Coudray 2009a]; carbamoyl phosphate + L-aspartate -> phosphate + N-carbamoyl-L-aspartate [Coudray 2009b]; carbamoyl phosphate + L-aspartate -> phosphate + N-carbamoyl-L-aspartate (substrate binding causes significant conformational changes) [Zanotti 2006]; the allosteric enzyme shows homotropic cooperative interactions between the catalytic sites for the binding of aspartate due to a quarternary structure transition between high aspartate affinity T state and R state [Zanotti 2006]; carbamoyl phosphate + L-aspartate -> phosphate + N-carbamoyl-L-aspartate (upon substrate binding, allosteric Escherichia coli aspartate transcarbamoylase adopts alternate quaternary structures, stabilized by a set of interdomain and intersubunit interactions, which are readily differentiated by their solution x-ray scattering curves. The cooperative binding of aspartate in aspartate transcarbamoylase appears to result from the combination of the preexisting quaternary structure equilibrium with local changes induced by binding of carbamoyl phosphate) [Fetler 2007]; carbamoyl phosphate + L-asparagine -> phosphate + N-carbamoyl-L-asparagine (the enzyme catalyzes the carbamoylation of L-Asn with a Km of 122 mM and a maximal velocity 10fold lower than observed with the natural substrate, L-Asp. As opposed to L-Asp, no cooperativity is observed with respect to L-Asn) [Cardia 2008]; carbamoyl phosphate + L-aspartate -> phosphate + N-carbamoyl-L-aspartate (Arg229, which interacts with the beta-carboxylate of L-Asp, plays a critical role in the orientation of L-Asp in the active site and demonstrates the requirement of the beta-carboxylate of L-Asp in the mechanism of domain closure and the allosteric transition in Escherichia coli ATCase) [Cardia 2008]; concerted transition between structural and functional states of either low affinity, low activity or high affinity, high activity for aspartate. Addition of ATP along with the substrates increases the rate of the transition from the T to the R state and also decreases the duration of the R-state steady-state phase. Addition of CTP or the combination of CTP/UTP to the substrates significantly decreases the rate of the T-R transition and causes a shift in the enzyme population towards the T state even at saturating substrate concentrations [West 2008]
Substrates and products in Escherichia coli: L-aspartate + carbamoyl phosphate -> phosphate + N-carbamoyl-L-aspartate [Kantrowitz 2012]; conformational changes due to nucleotide binding, overview [Cockrell 2012]; L-aspartate + carbamoyl phosphate -> phosphate + N-carbamoyl-L-aspartate (ATCase displays ordered substrate binding and product release, remaining in the R state until substrates are exhausted. Wild-type ATCase is in a T-state structure with bound product phosphate) [Mendes 2010]; in the structure of the enzyme trapped in the R state with specific disulfide bonds, two phosphate molecules are bound per active site. The position of the first phosphate corresponds to the position of the phosphate of carbamoyl phosphate and the position of the phosphonate of inhibitor N-phosphonacetyl-L-aspartate. However, the second, more weakly bound phosphate is bound in a positively charged pocket that is more accessible to the surface than the other phosphate. The second phosphate appears to be on the path that phosphate would have to take to exit the active site [Mendes 2010]
Cofactors in Escherichia coli: ATP (activates) [Jacobson 1973, Kantrowitz 1990]; dATP (stimulates) [Jacobson 1973]
Metals and ions in Escherichia coli: Zn2+ (regulatory subunit contains 6 Zn2+ per 300000 Da protein, Zn2+ may be replaced by Hg2+ or Cd2+) [Jacobson 1973]; Zn2+ [Jin 1999]; Zn2+ (the Zn domain, primarily involved in the binding of the zinc cofactor, of the regulatory chain is classified as rubredoxin-like with a metal (zinc or iron) bound that contains usually two CX(n)C motifs) [Lipscomb 2012]; Mg2+ (required for synergistic inhibition of the enzyme by CTP and UTP, metal binding site in the allosteric regulatory site of ATCase, overview) [Cockrell 2012]
Activators (+) in Escherichia coli: adenosine (very weak activation) [Jacobson 1973]; ATP [Allewell 1989]; L-malate (activation in presence of excess carbamoyl phosphate and limiting L-aspartate) [Jacobson 1975]; mesotartrate (activation in presence of excess carbamoyl phosphate and limiting L-aspartate) [Jacobson 1975]; succinate (activation in presence of excess carbamoyl phosphate and limiting L-aspartate) [Jacobson 1975]; ATP (allosteric effector, increases the apparent rate of unliganded T-state to substrate-bound R-state) [Tsuruta 2005]; CTP (allosteric effector, slightly shifts the dynamical equilibrium during steady state toward unliganded T-state) [Tsuruta 2005]; UTP (allosteric effector, makes steady state vanishingly short) [Tsuruta 2005]; ATP (ATP enhances ATCase activity. Experimentally driven, statistical modeling approach (high-dimensional model representation, RS-HDMR) to investigate regulation of ATCase in response to varying concentrations of its nucleotide regulators ATP, CTP, GTP, and UTP (at fixed substrate concentrations)) [Rabinowitz 2008]; ATP (addition of ATP along with the substrates increases the rate of the transition from the low activity T to the high activity R state and also decreases the duration of the R-state steady-state phase) [West 2008]; ATP (the effects of binding of nucleotides are monitored in a series of 1H-13C methyl TROSY spectroscopy spectra recorded on the 300 kDa aspartate transcarbamoylase holoenzyme in both the absence and the presence of saturating amounts of ATP or CTP. No changes in shifts of methyl probes of the catalytic chains that include the active sites are observed, consistent with a lack of structural changes. Results indicate that the mechanism of action of ATP and CTP can be explained fully by the Monod-Wyman-Changeux model) [Velyvis 2009b]; CTP (the effects of binding of nucleotides are monitored in a series of 1H-13C methyl TROSY spectroscopy spectra recorded on the 300 kDa aspartate transcarbamoylase holoenzyme in both the absence and the presence of saturating amounts of ATP or CTP. No changes in shifts of methyl probes of the catalytic chains that include the active sites are observed, consistent with a lack of structural changes. Results indicate that the mechanism of action of ATP and CTP can be explained fully by the Monod-Wyman-Changeux model) [Velyvis 2009b]; N-phosphonacetyl-L-aspartate (PALA, a bisubstrate transition state analogue, and shows also ability of PALA to enhance the activity of ATCase at low concentrations of aspartate, in the presence of a saturating concentration of carbamoyl phosphate. Interactions between the side chain of Gln137 and the backbone carbonyl oxygen of Pro266 to the amino group on the tetrahedral carbon and the side chain of Arg54 with the ester oxygen between the phosphorus and the tetrahedral carbon) [Lipscomb 2012]
Activators (+) in Escherichia coli: N-phosphonacetyl-L-aspartate (i.e. PALA, a bisubstrate analogue, the binding of PALA is able to stabilize the enzyme in the high-activity, high-affinity R state because its structure mimics the reaction's transition state structure. The concerted transition to the R state allows a majority of active sites free to react with substrates and release products while a minority of active sites bound with PALA are inactive but stabilize the enzyme in the R state. Therefore, at low concentrations of PALA the activity increases; however, as the concentration of PALA is increased more and more of the active sites are filled by the non-hydrolyzable bisubstrate analog and the activity drops. At high concentrations of Asp and a saturating concentration of carbamoyl phosphate, no PALA activation is observed) [Kantrowitz 2012]
Inhibitors (-) in Escherichia coli: 2-ThioUMP [Jacobson 1973]; CTP (800-1000 mM urea lower or eliminate CTP inhibition) [Jacobson 1973]; cytidine [Jacobson 1973]; diphosphate [Jacobson 1973, Laing 1990]; GTP [Jacobson 1973]; Inosine [Jacobson 1973]; ITP (weak inhibition) [Jacobson 1973]; N-(Phosphonoacetyl)-L-aspartate [Jacobson 1973, Laing 1990, Swyryd 1974]; N-methyl phosphonoacetamide [Jacobson 1973]; nucleotides [Jacobson 1973]; phosphonoacetamide [Jacobson 1973]; UTP (weak inhibition) [Jacobson 1973]; CTP [Allewell 1989, Kantrowitz 1990, Cockrell 2013]; UTP [Kantrowitz 1990]; CTP (synergistic inhibition by CTP and UTP) [England 1992, Zhang 1991]; UTP (synergistic inhibition by CTP and UTP, no inhibition unless CTP is present) [England 1992, Zhang 1991]; aspartate [Mort 1975]; CTP (competitive vs. carbamoyl phosphate) [Mort 1975]; L-aspartate [Mort 1975]; Carbonyldiphosphonate [Laing 1990]; dichlormethylenediphosphonate [Laing 1990]; Diphosphate analogues [Laing 1990]; hypophosphate [Laing 1990]; imidodiphosphonate [Laing 1990]; Methylenediphosphonate [Laing 1990]; N-Diphosphoryl-L-aspartate [Laing 1990]; N-phosphoryl-L-aspartate [Laing 1990]; N-pyrophosphoryl-L-aspartate [Laing 1990]; O-phosphonoacetyl-oxosuccinate [Laing 1990]; Phosphonoacetate [Laing 1990]; Phosphonoformate [Laing 1990]; phosphonopropionate [Laing 1990]; S-diphosphoryl-mercaptosuccinate [Laing 1990]; S-phosphonoacetyl-mercaptosuccinate [Laing 1990]; 2,2-dimethylsuccinate [Jacobson 1975]; acetate [Jacobson 1975]; Cl- [Jacobson 1975]; fumarate [Jacobson 1975]; L-malate [Jacobson 1975]; Maleate [Jacobson 1975]; mesotartrate [Jacobson 1975]; succinate [Jacobson 1975]; N-phosphonacetyl-L-aspartate [Huang 2004, Cardia 2008, Mendes 2010]; CTP (CTP inhibits ATCase activity. Experimentally driven, statistical modeling approach (high-dimensional model representation, RS-HDMR) to investigate regulation of ATCase in response to varying concentrations of its nucleotide regulators ATP, CTP, GTP, and UTP (at fixed substrate concentrations)) [Rabinowitz 2008]; GTP (GTP inhibits ATCase activity. Experimentally driven, statistical modeling approach (high-dimensional model representation, RS-HDMR) to investigate regulation of ATCase in response to varying concentrations of its nucleotide regulators ATP, CTP, GTP, and UTP (at fixed substrate concentrations)) [Rabinowitz 2008]; UTP (UTP inhibits ATCase activity. Experimentally driven, statistical modeling approach (high-dimensional model representation, RS-HDMR) to investigate regulation of ATCase in response to varying concentrations of its nucleotide regulators ATP, CTP, GTP, and UTP (at fixed substrate concentrations)) [Rabinowitz 2008]
Inhibitors (-) in Escherichia coli: N-(phosphonoacetyl)-L-aspartic acid [Eldo 2007]; N-phosphonacetyl-L-asparagine (potent inhibitor of ATCase) [Cardia 2008]; (2S)-2-(([hydroxy(hydroxymethyl)phosphoryl]acetyl)amino)butanedioic acid (competitive) [Coudray 2009a]; (2S)-2-(([hydroxy(oxido)-lambda5-phosphanyl]acetyl)amino)butanedioic acid (competitive) [Coudray 2009a]; N-phosphonoacetyl-L-aspartate (competitive) [Coudray 2009a]; 2-(4-hydroxy-2,4-dioxo-4lamdba5-[1,4]azaphosphinan-1-yl)-succinic acid (competitive) [Coudray 2009b]; N-(2-hydroxy-acetyl)-L-aspartic acid-phosphate (competitive) [Coudray 2009b]; CTP (addition of CTP or the combination of CTP/UTP to the substrates significantly decreases the rate of the low activity-high activity T-R transition and causes a shift in the enzymepopulation towards the T state even at saturating substrate concentrations) [West 2008]; N-phosphonoacetyl-L-aspartate (after addition of N-phosphonacetyl-L-aspartate to the enzyme, the transition rate is more than 1 order of magnitude slower than with the natural substrates) [West 2008]; UTP (addition of CTP or the combination of CTP/UTP to the substrates significantly decreases the rate of the low activity-high activity T-R transition and causes a shift in the enzymepopulation towards the T state even at saturating substrate concentrations) [West 2008]; CTP (ATCase is feedback inhibited by CTP and synergistically by the combination of CTP plus UTP) [Lipscomb 2012]; N-phosphonacetyl-L-aspartate (PALA, a bisubstrate transition state analogue, and shows also ability of PALA to enhance the activity of ATCase at low concentrations of aspartate, in the presence of a saturating concentration of carbamoyl phosphat. Interactions between the side chain of Gln137 and the backbone carbonyl oxygen of Pro266 to the amino group on the tetrahedral carbon and the side chain of Arg54 with the ester oxygen between the phosphorus and the tetrahedral carbone) [Lipscomb 2012]; N-phosphonacetyl-L-aspartate (i.e. PALA, a bisubstrate analogue, the binding of PALA is able to stabilize the enzyme in the high-activity, high-affinity R state because its structure mimics the reaction's transition state structure. The concerted transition to the R state allows a majority of active sites free to react with substrates and release products while a minority of active sites bound with PALA are inactive but stabilize the enzyme in the R state. Therefore, at low concentrations of PALA the activity increases; however, as the concentration of PALA is increased more and more of the active sites are filled by the non-hydrolyzable bisubstrate analog and the activity drops. At high concentrations of Asp and a saturating concentration of carbamoyl phosphate, no PALA activation is observed. In the absence of allosteric effectors the average KD of PALA is 110 nM, decreasing to 65 nM in the presence of ATP and increasing to 266 nM in the presence of CTP) [Kantrowitz 2012]
Inhibitors (-) in Escherichia coli: CTP (aspartate transcarbamoylase is feedback inhibited by CTP in the presence of CTP. CTP and UTP do not bind competitively, CTP binding structure, overview) [Peterson 2012]; UTP (aspartate transcarbamoylase is feedback inhibited by UTP in the presence of CTP. UTP binds to a unique site on each regulatory chain of the enzyme that is near but not overlapping with the known CTP site. CTP and UTP do not bind competitively, UTP binds to the r6 regulatory chain of ATCase, UTP binding structure, overview) [Peterson 2012]; CTP (demetaled CTP, synergistic inhibition with UTP, while UTP alone has little or no influence on the enzyme activity, mechanism, overview. Binding of UTP can enhance the binding of CTP and presence of a metal ion such as Mg2+ is required for synergistic inhibition. Structure of the ATCase-CTP-UTP-Mg2+ complex) [Cockrell 2012]; dCTP [Cockrell 2012]; conformational changes due to nucleotide binding, overview [Cockrell 2012]; UTP (inhibition with CTP, while UTP alone has little or no influence on the enzyme activity, mechanism, overview. UTP, in the presence of dCTP or CTP, binds at a site on a regulatory side chain that does not overlap the CTP/dCTP site, and the triphosphates of the two nucleotides are parallel to each other with a metal ion, in this case Mg2+, coordinated between the beta- and gamma-phosphates of the two nucleotides. UTP binds more tightly in the presence of CTP. Structure of the ATCase-CTP-UTP-Mg2+ complex) [Cockrell 2012]; CTP and dCTP bind in a very similar fashion, UTP, in the presence of dCTP or CTP, binds at a site that does not overlap the CTP/dCTP site, and the triphosphates of the two nucleotides are parallel to each other with a metal ion, in this case Mg2+, coordinated between the beta- and gamma-phosphates of the two nucleotides, synergistic Inhibition of ATCase by CTP and UTP is metal-dependent, Mg2+ and Mn2+ act best, binding structures, overview [Cockrell 2013]; UTP (UTP is able to synergistically inhibit ATCase in the presence of CTP, but UTP alone has little or no influence on activity) [Cockrell 2013]; 4-(3-methyl-2,4,6-trioxo-2,3,4,5,6,11-hexahydro-1H-indeno[2',1':5,6]pyrido[2,3-d]pyrimidin-5-yl)phenyl 2-(1,3-dioxo-1,3-dihydro-2H-isoindol-2-yl)propanoate [Lei 2020a]; 5-([6-[(2E)-2-([2-[(2,4-dichlorophenyl)methoxy]phenyl]methylidene)hydrazinyl][1,2,5]oxadiazolo[3,4-b]pyrazin-5-yl]amino)-1,3-dihydro-2H-benzimidazol-2-one [Lei 2020a]; not inhibited by fluorouracil [Lei 2020a]
Inhibitors (-) in Escherichia coli: Phenobarbital [Balbaa 2016]; Thiobarbituric acid (most potent inhibitor) [Balbaa 2016]; thymidine [Balbaa 2016]
Ki in Escherichia coli: 0.000027 mM for N-(phosphonacetyl)-L-aspartate [Jacobson 1973, Laing 1990]; 0.037 mM for CTP [Jacobson 1973]; 0.09 mM for diphosphate [Jacobson 1973]; 0.66 mM for phosphonoacetamide [Jacobson 1973]; 1.54 mM for N-methyl phosphonoacetamide [Jacobson 1973]; 7.9 mM for L-aspartate (substrate inhibition, complex of catalytic and regulatory subunits, C3R6) [Mort 1975]; 80 mM for aspartate (substrate inhibition, complex of catalytic subunits, C3) [Mort 1975]; 0.00024 mM for N-pyrophosphoryl-L-aspartate [Laing 1990]; 0.002 mM for O-phosphonoacetyl-oxosuccinate [Laing 1990]; 0.0035 mM for Carbonyldiphosphonate [Laing 1990]; 0.0055 mM for S-phosphonoacetyl-mercaptosuccinate [Laing 1990]; 0.017 mM for S-diphosphoryl-mercaptosuccinate [Laing 1990]; 0.02 mM for hypophosphate [Laing 1990]; 0.022 mM for Phosphonoformate [Laing 1990]; 0.032 mM for dichlormethylenediphosphonate [Laing 1990]; 0.037 mM for Methylenediphosphonate [Laing 1990]; 0.05 mM for N-phosphoryl-L-aspartate [Laing 1990]; 0.051 mM for diphosphate [Laing 1990]; 0.071 mM for imidodiphosphonate [Laing 1990]; 0.15 mM for Phosphonoacetate [Laing 1990]; 0.175 mM for peroxydiphosphonate [Laing 1990]; 2 mM for ethylamidocarbonylphosphonate [Laing 1990]; 7.5 mM for 3-phosphonopropanoic acid [Laing 1990]; 0.17 mM for Maleate (inhibition of catalytic subunits, C3) [Jacobson 1975]; 0.7 mM for mesotartrate (inhibition of catalytic subunits, C3) [Jacobson 1975]; 1.1 mM for chloride (inhibition of catalytic subunits, C3) [Jacobson 1975]; 2.2 mM for 2,2-dimethylsuccinate (inhibition of catalytic subunits, C3) [Jacobson 1975]; 3.5 mM for succinate (inhibition of catalytic subunits, C3) [Jacobson 1975]; 5.3 mM for fumarate (inhibition of catalytic subunits, C3) [Jacobson 1975]; 0.000016 mM for N-phosphonoacetyl-L-aspartate [Coudray 2009a]; 0.000193 mM for (2S)-2-(([hydroxy(hydroxymethyl)phosphoryl]acetyl)amino)butanedioic acid [Coudray 2009a]; 0.000417 mM for (2S)-2-(([hydroxy(oxido)-lambda5-phosphanyl]acetyl)amino)butanedioic acid [Coudray 2009a]; 0.00021 mM for N-(2-hydroxy-acetyl)-L-aspartic acid-phosphate (catalytic subunit of aspartate transcarbamoylase) [Coudray 2009b]; 0.001 mM for 2-(4-hydroxy-2,4-dioxo-4lamdba5-[1,4]azaphosphinan-1-yl)-succinic acid (catalytic subunit of aspartate transcarbamoylase) [Coudray 2009b]
IC50 in Escherichia coli: 0.000055 mM for N-(phosphonoacetyl)-L-aspartic acid [Eldo 2007]; 0.0018 mM for 5-([6-[(2E)-2-([2-[(2,4-dichlorophenyl)methoxy]phenyl]methylidene)hydrazinyl][1,2,5]oxadiazolo[3,4-b]pyrazin-5-yl]amino)-1,3-dihydro-2H-benzimidazol-2-one (pH and temperature not specified in the publication) [Lei 2020a]; 0.005 mM for 4-(3-methyl-2,4,6-trioxo-2,3,4,5,6,11-hexahydro-1H-indeno[2',1':5,6]pyrido[2,3-d]pyrimidin-5-yl)phenyl 2-(1,3-dioxo-1,3-dihydro-2H-isoindol-2-yl)propanoate (pH and temperature not specified in the publication) [Lei 2020a]; 0.2 mM for Thiobarbituric acid (pH and temperature not specified in the publication) [Balbaa 2016]

References:
[Sheperdson 1960] Sheperdson, M.; Pardee, A.B. Production and crystallization of aspartate transcarbamylase (1960), J. Biol. Chem., 235, 3233-3237.
[Jacobson 1973] Jacobson, G.R.; Stark, G.R. Aspartate transcarbamylases (1973), The Enzymes, 3rd Ed. (Boyer, P. D. , ed. ), 9, 225-308.
[Allewell 1989] Allewell, N.M. Escherichia coli aspartate transcarbamoylase: structure, energetics, and catalytic and regulatory mechanisms (1989), Annu. Rev. Biophys. Biophys. Chem., 18, 71-92.
[Kantrowitz 1990] Kantrowitz, E.R.; Lipscomb, W.N. Escherichia coli aspartate transcarbamoylase: the molecular basis for a concerted allosteric transition (1990), Trends Biochem. Sci., 15, 53-59.
[England 1992] England, P.; Herve, G. Synergistic inhibition of Escherichia coli aspartate transcarbamylase by CTP and UTP: binding studies using continuous-flow dialysis (1992), Biochemistry, 31, 9725-9732.
[Mort 1975] Mort, J.S.; Chan, W.W.C. Subunit interactions in aspartate transcarbamylase. Characterization of a complex between the catalytic and the regulatory subunits (1975), J. Biol. Chem., 250, 653-660.
[Zhang 1991] Zhang, Y.; Kantrowitz, E.R. The synergistic inhibition of Escherichia coli aspartate carbamoyltransferase by UTP in the presence of CTP is due to the binding of UTP to the low affinity CTP sites (1991), J. Biol. Chem., 266, 22154-22158.
[Laing 1990] Laing, N.; Chan, W.W.C.; Hutchinson, D.W.; อberg, B. Phosphorus-containing inhibitors of aspartate transcarbamoylase from Escherichia coli (1990), FEBS Lett., 260, 206-208.
[Nowlan 1985] Nowlan, S.C.; Kantrowitz, E.R. Superproduction and rapid purification of Escherichia coli aspartate transcarbamylase and its catalytic subunit under extreme derepression of the pyrimidine pathway (1985), J. Biol. Chem., 260, 14712-14716.
[Swyryd 1974] Swyryd, E.A.; Seaver, S.S.; Stark, G.R. N-(phosphonacetyl)-L-aspartate, a potent transition state analog inhibitor of aspartate transcarbamylase, blocks proliferation of mammalian cells in culture (1974), J. Biol. Chem., 249, 6945-6950.
[Enns 1987] Enns, C.A.; Chan, W.W.C. Chemical stabilization of conformational states of aspartate transcarbamoylase (1987), Methods Enzymol., 135, 569-577.
[Jacobson 1975] Jacobson, G.R.; Stark, G.R. Aspartate transcarbamylase of Escherichia coli. Mechanisms of inhibition and activation by dicarboxylic acids and other anions (1975), J. Biol. Chem., 250, 6852-6860.
[Xi 1994] Xi, X.G.; De Staercke, C.; Van Vliet, F.; Triniolles, F.; Jacobs, A.; Stas, P.P.; Ladjimi, M.M.; Simon, V.; Cunin, R.; Herve, G. The activation of Escherichia coli aspartate transcarbamylase by ATP. Specific involvement of helix H2' at the hydrophobic interface between the two domains of the regulatory chains (1994), J. Mol. Biol., 242, 139-149.
[Lee 1995] Lee, B.H.; Ley, B.W.; Kantrowitz, E.R.; O'Leary, M.H.; Wedler, F.C. Domain closure in the catalytic chains of Escherichia coli aspartate transcarbamoylase influences the kinetic mechanism (1995), J. Biol. Chem., 270, 15620-15627.
[Baker 1995] Baker, D.P.; Aucoin, J.M.; Williams, M.K.; DeMello, L.A.; Kantrowitz, E.R. Overexpression and purification of the trimeric aspartate transcarbamoylase from Bacillus subtilis (1995), Protein Expr. Purif., 6, 679-684.
[Yuan 1996] Yuan, X.; LiCata, V.J.; Allewell, N.M. Effects of assembly and mutations outside the active site on the functional pH dependence of Escherichia coli aspartate transcarbamylase (1996), J. Biol. Chem., 271, 1285-1294.
[Liu 1998] Liu, L.; Wales, M.E.; Wild, J.R. Temperature effects on the allosteric responses of native and chimeric aspartate transcarbamoylases (1998), J. Mol. Biol., 282, 891-901.
[Jin 1999] Jin, L.; Stec, B.; Lipscomb, W.N.; Kantrowitz, E.R. Insights into the mechanisms of catalysis and heterotropic regulation of Escherichia coli aspartate transcarbamoylase based upon a structure of the enzyme complexed with the bisubstrate analogue N-phosphonacetyl-L-aspartate at 2.1.ANG (1999), Proteins Struct. Funct. Genet., 37, 729-742.
[Hack 2000] Hack, E.S.; Vorobyova, T.; Sakash, J.B.; West, J.M.; Macol, C.P.; Herve, G.; Williams, M.K.; Kantrowitz, E.R. Characterization of the aspartate transcarbamoylase from Methanococcus jannaschii (2000), J. Biol. Chem., 275, 15820-15827.
[Endrizzi 2000] Endrizzi, J.A.; Beernink, P.T.; Alber, T.; Schachman, H.K. Binding of bisubstrate analog promotes large structural changes in the unregulated catalytic trimer of aspartate transcarbamoylase: implications for allosteric regulation (2000), Proc. Natl. Acad. Sci. USA, 97, 5077-5082.
[Fetler 2002] Fetler, L.; Tauc, P.; Baker, D.P.; Macol, C.P.; Kantrowitz, E.R.; Vachette, P. Replacement of Asp-162 by Ala prevents the cooperative transition by the substrates while enhancing the effect of the allosteric activator ATP on E. coli aspartate transcarbamoylase (2002), Protein Sci., 11, 1074-1081.
[West 2002] West, J.M.; Tsuruta, H.; Kantrowitz, E.R. Stabilization of the R allosteric structure of Escherichia coli aspartate transcarbamoylase by disulfide bond formation (2002), J. Biol. Chem., 277, 47300-47304.
[Huang 2004] Huang, J.; Lipscomb, W.N. Aspartate transcarbamylase (ATCase) of Escherichia coli: a new crystalline R-state bound to PALA, or to product analogues citrate and phosphate (2004), Biochemistry, 43, 6415-6421.
[Neelon 2005] Neelon, K.; Schreier, H.J.; Meekins, H.; Robinson, P.M.; Roberts, M.F. Compatible solute effects on thermostability of glutamine synthetase and aspartate transcarbamoylase from Methanococcus jannaschii (2005), Biochim. Biophys. Acta, 1753, 164-173.
[Herve 2004] Herve, G.; Schmitt, B.; Serre, V. Cooperativity and high pressure: stabilization of the R conformation of the allosteric aspartate transcarbamylase under the influence of pressure (2004), Cell. Mol. Biol., 50, 347-352.
[Alam 2004] Alam, N.; Stieglitz, K.A.; Caban, M.D.; Gourinath, S.; Tsuruta, H.; Kantrowitz, E.R. 240s loop interactions stabilize the T state of Escherichia coli aspartate transcarbamoylase (2004), J. Biol. Chem., 279, 23302-23310.
[Stieglitz 2004] Stieglitz, K.; Stec, B.; Baker, D.P.; Kantrowitz, E.R. Monitoring the transition from the T to the R state in E.coli aspartate transcarbamoylase by X-ray crystallography: crystal structures of the E50A mutant enzyme in four distinct allosteric states (2004), J. Mol. Biol., 341, 853-868.
[Tsuruta 2005] Tsuruta, H.; Kihara, H.; Sano, T.; Amemiya, Y.; Vachette, P. Influence of nucleotide effectors on the kinetics of the quaternary structure transition of allosteric aspartate transcarbamylase (2005), J. Mol. Biol., 348, 195-204.
[Stieglitz 2005] Stieglitz, K.A.; Pastra-Landis, S.C.; Xia, J.; Tsuruta, H.; Kantrowitz, E.R. A single amino acid substitution in the active site of Escherichia coli aspartate transcarbamoylase prevents the allosteric transition (2005), J. Mol. Biol., 349, 413-423.
[Wang 2005] Wang, J.; Stieglitz, K.A.; Cardia, J.P.; Kantrowitz, E.R. Structural basis for ordered substrate binding and cooperativity in aspartate transcarbamoylase (2005), Proc. Natl. Acad. Sci. USA, 102, 8881-8886.
[Zanotti 2006] Zanotti, J.; Herve, G.; Bellissent-Funel, M. Picosecond dynamics of T and R forms of aspartate transcarbamylase: A neutron scattering study (2006), Biochim. Biophys. Acta, 1764, 1527-1535.
[Stec 2007] Stec, B.; Williams, M.K.; Stieglitz, K.A.; Kantrowitz, E.R. Comparison of two T-state structures of regulatory-chain mutants of Escherichia coli aspartate transcarbamoylase suggests that His20 and Asp19 modulate the response to heterotropic effectors (2007), Acta Crystallogr. Sect. D, 63, 1243-1253.
[Rabinowitz 2008] Rabinowitz, J.D.; Hsiao, J.J.; Gryncel, K.R.; Kantrowitz, E.R.; Feng, X.J.; Li, G.; Rabitz, H. Dissecting enzyme regulation by multiple allosteric effectors: nucleotide regulation of aspartate transcarbamoylase (2008), Biochemistry, 47, 5881-5888.
[Eldo 2007] Eldo, J.; Heng, S.; Kantrowitz, E.R. Design, synthesis, and bioactivity of novel inhibitors of Escherichia coli aspartate transcarbamoylase (2007), Bioorg. Med. Chem. Lett., 17, 2086-2090.
[Wang 2007] Wang, J.; Eldo, J.; Kantrowitz, E.R. Structural model of the R state of Escherichia coli aspartate transcarbamoylase with substrates bound (2007), J. Mol. Biol., 371, 1261-1273.
[Fetler 2007] Fetler, L.; Kantrowitz, E.R.; Vachette, P. Direct observation in solution of a preexisting structural equilibrium for a mutant of the allosteric aspartate transcarbamoylase (2007), Proc. Natl. Acad. Sci. USA, 104, 495-500.
[Stieglitz 2008] Stieglitz, K.A.; Xia, J.; Kantrowitz, E.R. The first high pH structure of Escherichia coli aspartate transcarbamoylase (2008), Proteins, 74, 318-327.
[Cardia 2008] Cardia, J.P.; Eldo, J.; Xia, J.; ODay, E.M.; Tsuruta, H.; Gryncel, K.R.; Kantrowitz, E.R. Use of L-asparagine and N-phosphonacetyl-L-asparagine to investigate the linkage of catalysis and homotropic cooperativity in E. coli aspartate transcarbamoylase (2008), Proteins Struct. Funct. Bioinform., 71, 1088-1096.
[Coudray 2009a] Coudray, L.; Kantrowitz, E.R.; Montchamp, J.L. Submicromolar phosphinic inhibitors of Escherichia coli aspartate transcarbamoylase (2009), Bioorg. Med. Chem. Lett., 19, 900-902.
[Coudray 2009b] Coudray, L.; Pennebaker, A.F.; Montchamp, J.L. Synthesis and in vitro evaluation of aspartate transcarbamoylase inhibitors (2009), Bioorg. Med. Chem., 17, 7680-7689.
[Velyvis 2009a] Velyvis, A.; Schachman, H.K.; Kay, L.E. Assignment of Ile, Leu, and Val methyl correlations in supra-molecular systems: an application to aspartate transcarbamoylase (2009), J. Am. Chem. Soc., 131, 16534-16543.
[West 2008] West, J.M.; Xia, J.; Tsuruta, H.; Guo, W.; ODay, E.M.; Kantrowitz, E.R. Time evolution of the quaternary structure of Escherichia coli aspartate transcarbamoylase upon reaction with the natural substrates and a slow, tight-binding inhibitor (2008), J. Mol. Biol., 384, 206-218.
[Velyvis 2009b] Velyvis, A.; Schachman, H.K.; Kay, L.E. Application of methyl-TROSY NMR to test allosteric models describing effects of nucleotide binding to aspartate transcarbamoylase (2009), J. Mol. Biol., 387, 540-547.
[Wang 2008] Wang, Q.; Xia, J.; Guallar, V.; Krilov, G.; Kantrowitz, E.R. Mechanism of thermal decomposition of carbamoyl phosphate and its stabilization by aspartate and ornithine transcarbamoylases (2008), Proc. Natl. Acad. Sci. USA, 105, 16918-16923.
[Lipscomb 2012] Lipscomb, W.N.; Kantrowitz, E.R. Structure and mechanisms of Escherichia coli aspartate transcarbamoylase (2012), Acc. Chem. Res., 45, 444-453.
[Kantrowitz 2012] Kantrowitz, E.R. Allostery and cooperativity in Escherichia coli aspartate transcarbamoylase (2012), Arch. Biochem. Biophys., 519, 81-90.
[Peterson 2012] Peterson, A.W.; Cockrell, G.M.; Kantrowitz, E.R. A second allosteric site in Escherichia coli aspartate transcarbamoylase (2012), Biochemistry, 51, 4776-4778.
[Cockrell 2012] Cockrell, G.M.; Kantrowitz, E.R. Metal ion involvement in the allosteric mechanism of Escherichia coli aspartate transcarbamoylase (2012), Biochemistry, 51, 7128-7137.
[Mendes 2010] Mendes, K.R.; Kantrowitz, E.R. The pathway of product release from the R state of aspartate transcarbamoylase (2010), J. Mol. Biol., 401, 940-948.
[Guo 2012] Guo, W.; West, J.M.; Dutton, A.S.; Tsuruta, H.; Kantrowitz, E.R. Trapping and structure determination of an intermediate in the allosteric transition of aspartate transcarbamoylase (2012), Proc. Natl. Acad. Sci. USA, 109, 7741-7746.
[Cockrell 2013] Cockrell, G.M.; Zheng, Y.; Guo, W.; Peterson, A.W.; Truong, J.K.; Kantrowitz, E.R. New paradigm for allosteric regulation of Escherichia coli aspartate transcarbamoylase (2013), Biochemistry, 52, 8036-8047.
[Lei 2020a] Lei, Z.; Wang, B.; Lu, Z.; Wang, N.; Tan, H.; Zheng, J.; Jia, Z. New regulatory mechanism-based inhibitors of aspartate transcarbamoylase for potential anticancer drug development (2020), FEBS J., 287, 3579-3599 .
[Lei 2020b] Lei, Z.; Wang, N.; Tan, H.; Zheng, J.; Jia, Z. Conformational plasticity of the active site entrance in E. coli aspartate transcarbamoylase and its implication in feedback regulation (2020), Int. J. Mol. Sci., 21, 320 .
[Balbaa 2016] Balbaa, M.; Hammoud, R.; Yusef, H. Comparative study of the inhibition of E. coli and murine aspartate transcarbamylase by phenobarbital analogues (2016), Lett. Drug Des. Discov., 13, 276-281 .
[Endrizzi 2017] Endrizzi, J.A.; Beernink, P.T. Charge neutralization in the active site of the catalytic trimer of aspartate transcarbamoylase promotes diverse structural changes (2017), Protein Sci., 26, 2221-2228 .